iodoform
Homo sapiens, Comparative Toxicogenomics Database, MeSH C010473

Iodoform results in increased expression of mRNA:
- AR (PMID 22083529)
- FOS (PMID 12730611)
